A compound

Properties
* Formula: CH3Cl
* Exact mass: 49.9923
* Mol weight: 50.49

Name of this compound: Methyl chloride
KEGG compound C19446

Cross-references
* CAS: 74-87-3
* PubChem: 124490118
* PDB-CCD: 0QE[PDBj]
